Organism: Burkholderia mallei (strain SAVP1)

Sub-pathway: GMP from XMP (L-Gln route)
Step 1 of 1: GMP synthase [glutamine-hydrolyzing], gene guaA (BMASAVP1_A2021), UniProt A1V534, EC 6.3.5.2
  XMP + L-glutamine + ATP + H2O = GMP + L-glutamate + AMP + diphosphate + 2 H(+) [RHEA:11680]
  Evidence for the pathway: by sequence model

Pathway: GMP biosynthesis (purine metabolism) in Burkholderia mallei (strain SAVP1).
